superpathway of pyrimidine deoxyribonucleosides degradation

Organism: Escherichia coli K-12 MG1655
Source: EcoCyc 27.1

Steps:
[pyrimidine deoxyribonucleosides degradation]
1. thymidine + phosphate <=> 2-deoxy-α-D-ribose 1-phosphate + thymine (EC 2.4.2.2, 2.4.2.4; THYM-PHOSPH-RXN)
   enzyme: thymidine phosphorylase, encoded by deoA (b4382); inhibited by thymine (noncompetitive), deoxyribose-1-phosphate (mixed), α-D-ribose-1-phosphate (competitive); Km phosphate 890 µM, thymidine 350 µM; evidence: experimental, PMID 4935199, 357904
   enzyme: thymidine phosphorylase, encoded by ppnP (b0391); evidence: experimental, PMID 27941785
2. H+ + H2O + 2'-deoxycytidine => 2'-deoxyuridine + ammonium (EC 3.5.4.5; CYTIDEAM-RXN)
   enzyme: deoxycytidine deaminase, encoded by cdd (b2143); cofactors: Zn2+; inhibited by 5-(chloromercuri)cytidine, 5-mercuriocytidine, 5-fluoropyrimidin-2-one-ribonucleoside (competitive), pyrimidin-2-one-ribonucleoside (competitive), mersalyl acid; Km 2'-deoxycytidine 58 µM; evidence: experimental, PMID 6386817, 4202859
3. 2'-deoxyuridine + phosphate <=> 2-deoxy-α-D-ribose 1-phosphate + uracil (EC 2.4.2.3, 2.4.2.2; URA-PHOSPH-RXN)
   enzyme: uracil phosphorylase, encoded by deoA (b4382). Note: Uracil phosphorylase was purified from E. coli E-26 (Iowa State College lab culture) and demonstrated to cleave uridine to uracil and pentose. [PMID 12997187]
   follows step 1
[2-deoxy-α-D-ribose 1-phosphate degradation]
4. 2-deoxy-α-D-ribose 1-phosphate <=> 2-deoxy-D-ribose-5-phosphate (EC 5.4.2.7; D-PPENTOMUT-RXN)
   enzyme: deoxyribose 1,5-phosphomutase, encoded by deoB (b4383); cofactors: Mn2+; activated by α-D-ribose 1,5-bisphosphate, β-glucose 1,6-bisphosphate; inhibited by phosphate, Cd2+, Zn2+, Fe2+, sulfate, Fe3+, Cu2+, Ca2+; Km 2-deoxy-α-D-ribose 1-phosphate 13 µM; evidence: experimental, PMID 1089430, 4992818, 4919987. Note: Inhibition by phosphate is pH dependent [PMID 4992818].
5. 2-deoxy-D-ribose-5-phosphate <=> acetaldehyde + D-glyceraldehyde 3-phosphate (EC 4.1.2.4; DEOXYRIBOSE-P-ALD-RXN)
   enzyme: deoxyribose-phosphate aldolase, encoded by deoC (b4381); inhibited by 1-propanal, chloral hydrate, 1-octanol; Km 2-deoxy-D-ribose-5-phosphate 640 µM; kcat 2-deoxy-D-ribose-5-phosphate 68 /s; evidence: experimental, PMID 11598300, 12980976. Note: Experiments in [PMID 12980976] were performed with the enzyme from E. coli B.
6. NAD+ + coenzyme A + acetaldehyde <=> H+ + NADH + acetyl-CoA (EC 1.2.1.10; ACETALD-DEHYDROG-RXN)
   enzyme: acetaldehyde dehydrogenase (acetylating), encoded by mhpF (b0351); inhibited by acetaldehyde (competitive); Km acetaldehyde 38000 µM, coenzyme A 90 µM, NAD+ 250 µM; kcat acetaldehyde 15.7 /s; evidence: computational, experimental, PMID 9098055, 23237860, 19915031, 24269999, 26384570
   enzyme: acetaldehyde dehydrogenase, encoded by adhE (b1241); activated by a thiol, 3-pyridinecarboxaldehyde adenine dinucleotide, NAD+; inhibited by AMP, ADP-D-ribose, AMP (competitive), guaiacol, benzaldehyde (competitive); Km acetaldehyde 5400 µM; evidence: experimental, PMID 6752127, 10612730, 10922373, 7033467, 17280641. Note: The data from [PMID 4301680] and [PMID 7034777] are for E. coli B using partially purified AdhE, and purified AdhE, respectively. Non-substrates included chloral, formaldehyde, benzaldehyde, and D,L-glyceraldehyde. The substrate butanal was 30-40% as active as acetaldehyde, and propanal was 60% as active [PMID 4301680].
   enzyme: acetaldehyde dehydrogenase, encoded by eutE (b2455); evidence: experimental, PMID 24269999, 26384570

Genes (8): deoA, ppnP, cdd, deoB, deoC, mhpF, adhE, eutE

Identifier: PWY0-1298
Pathway class: Pyrimidine Nucleotides Degradation
Sub-pathways: pyrimidine deoxyribonucleosides degradation; 2-deoxy-α-D-ribose 1-phosphate degradation
Linked pathways: 2'-deoxyuridine -> H+ [out] + 2'-deoxyuridine [out] => H+ [in] + 2'-deoxyuridine [in]; thymidine -> H+ [out] + thymidine [out] => H+ [in] + thymidine [in]; 2'-deoxycytidine -> H+ [out] + 2'-deoxycytidine [out] => H+ [in] + 2'-deoxycytidine [in]; acetyl-CoA -> TCA cycle I (prokaryotic); D-glyceraldehyde 3-phosphate -> glycolysis I (from glucose 6-phosphate)
Evidence: experimental

Summary:
E. coli can use all three naturally occurring pyrimidine deoxyribonucleosides (deoxycytidine, deoxyuridine, and thymidine) as total sources of carbon and energy. Deoxyuridine and thymidine are cleaved by a specific phosphorylase, yielding a pyrimidine base and D-deoxyribose-1-phosphate, which is converted to D-deoxyribose-5-phosphate by a mutase that also can utilize D-ribose-1-phosphate as a substrate. A specific aldolase splits D-deoxyribose-5-phosphate, yielding D-glyceraldehyde-3-phosphate, which enters central metabolism through the glycolytic pathway, and acetaldehyde, which must be converted to acetyl-CoA before it can enter central metabolism. It does so via the TCA cycle. In contrast, E. coli lacks a specific phosphorylase capable of cleaving deoxycytidine. This nucleoside must be deaminated (thereby yielding deoxyuridine) before it can be cleaved.

Although E. coli is able to utilize the deoxyribose moiety of deoxyribonucleosides, it is unable to utilize exogenously supplied deoxyribose; however, the closely related organism Salmonella typhimurium can.

The amino nitrogen of cytidine but not the ring-nitrogen of uracil or thymine, generated as by-products of this pathway, can serve as a total nitrogen source for E. coli over its entire temperature range of growth. However, these ring nitrogens do become available to serve as total nitrogen sources at room temperature via a pathway encoded by genes in the rut operon [PMID 16540542]. 

Review: Linn, E.C.C. Dissimilatory Pathways for Sugars, Polyols, and Carboxylates. E. coli and Salmonella, F.C. Neidhardt, Ed.
